MetaCyc pathway class: Tropane Alkaloid Biosynthesis

ModelSEED biochemistry holds 32 reactions in this class.

Broader classes: Alkaloid Biosynthesis; Nitrogen-Containing Secondary Compound Biosynthesis; Secondary Metabolite Biosynthesis

Pathways whose reactions all fall in this class (6):
- calystegine biosynthesis (6 reactions)
- cocaine biosynthesis (9 reactions)
- colchicine biosynthesis (8 reactions)
- hyoscyamine and scopolamine biosynthesis (9 reactions)
- N-methyl-Δ1-pyrrolinium cation biosynthesis (3 reactions)
- superpathway of hyoscyamine and scopolamine biosynthesis (12 reactions)